HNRNPD (Homo sapiens): relations recorded in PhosphoSitePlus

HNRNPD has its phosphorylation controlled by CDK2 [PMID 15302935, 18669648, 18691976, 18847512, 19413330, 19415658 and 19 more]; GSK3B [PMID 11903055, 12819194, 12819195, 16674116, 17287340, 18212344 and 42 more]; PRKACA [PMID 11903055, 12819194, 12819195, 17287340, 19651622, 21406692 and 11 more].